Organism: Homo sapiens
Source: DIANA-TarBase

Experimentally supported targets (34):
ODC1, C6orf62, UBE2D3, HBP1, AFF4, BACH1, BNIP2, TP53BP1, CXCL5, B4GALT1, FERMT2, ATP13A3, SRPX, UBE2G1, MALSU1, GREM1, NUP153, TANK, UBE2Z, ARAP1, TNFRSF1A, WDR48, TPT1, NEDD4, RICTOR,
TOB1, KIDINS220, FBN2, INHBA, RRM2, RAN, NPRL3, PSMA2, SF3B1

microRNA: hsa-miR-31-3p
